lathyrine biosynthesis

Source: MetaCyc pathway diagram

Identifier: PWY-1

Processes:
1. uracil => 2-hydroxy-4-carboxypyrimidine
2. 2-hydroxy-4-carboxypyrimidine => 2-amino-4-carboxypyrimidine
3. 2-amino-4-carboxypyrimidine + ser + H+ => H2O + lathyrine + CO2
   catalysed by: lathyrine synthase (needs or is activated by PLP, biotin) (inhibited by avidin)
